An enzyme

Name of this enzyme: Transferred to 1.7.1.1 and 1.7.1.2 and 1.7.1.3 and 1.7.5.1 and 1.7.7.2 and 1.9.6.1
EC 1.7.99.4
Class: Oxidoreductases > Acting on other nitrogenous compounds as donors > With unknown physiological acceptors

## Comment
  Transferred entry: nitrate reductase, Now EC 1.7.1.1, nitrate reductase (NADH), EC 1.7.1.2, nitrate reductase [NAD(P)H], EC 1.7.1.3, nitrate reductase (NADPH), EC 1.7.5.1, nitrate reductase (quinone), EC 1.7.7.2, nitrate reductase (ferredoxin) and EC 1.9.6.1, nitrate reductase (cytochrome)

## History
  EC 1.7.99.4 created 1972, modified 1976, deleted 2017
